# Acenocoumarol Predicted Metabolism Pathway (SMP0174683, PW176361)

Organism: Homo sapiens
Category: Metabolic

## Description
Metabolites of Acenocoumarol are predicted with biotransformer.

## Proteins
Cytochrome P450 3A4 (CYP3A4, P08684)

## Compounds and other labels in the diagram
Acenocoumarol; Liver

## References
PMID 35536252, PMID 11181494, PMID 3460094, PMID 3267210